# 24-Hydroxy-beta-amyrin
KEGG compound C19732
Also called: Olean-12-ene-3beta,24-diol

## Properties
  Formula: C30H50O2
  Exact mass: 442.3811
  Mol weight: 442.72

## Reactions
  beta-Amyrin + [Reduced NADPH---hemoprotein reductase] + Oxygen <=> 24-Hydroxy-beta-amyrin + [Oxidized NADPH---hemoprotein reductase] + H2O (R09604, EC 1.14.14.134)

## Pathways
  Sesquiterpenoid and triterpenoid biosynthesis (map00909)
  Biosynthesis of secondary metabolites (map01110)

## Classification
  Phytochemical compounds > Terpenoids > Triterpenoids (C30) > Oleananes

## Cross-references
  PubChem: 135626199
